Pathway figure: Primary DAEC expansion and differentiation.(A) Proliferating human DAECs and their fate after induction and feeder removal in vitro
Paper: Long-Term Culture of Distal Airway Epithelial Cells Allows Differentiation Towards Alveolar Epithelial Cells Suited for Influenza Virus Studies. Aki Imai-Matsushima, et al. EBioMedicine. 2018 Jul;33:230-241. PMC6085545, F8
Automatic matches of the figure's words to Homo sapiens gene names (unchecked): EGF, FGF10, FGF7, SCGB1A1, AQP5
Automatic matches of the figure's words to Mus musculus gene names (unchecked): Egf, Fgf7, Scgb1a1, spc, Aqp5

Caption: Schematic illustration of primary DAEC expansion and differentiation.(A) Proliferating human DAECs and their fate after induction and feeder removal in vitro. Treating the cells with high doses of the Notch pathway inhibitor dibenzazepine (DBZ) and other factors during the expansion phase induces commitment to an alveolar epithelial cell phenotype. (B) Lineage-negative epithelial progenitors (LNEPs) and distal airway stem cells (DASCs) are the specialized tissue stem cells that proliferate upon tissue damage in mice (e.g. influenza infection) [, , ]. Vaughan et al. proposed that murine LNEPs require Notch signalling to activate the ΔNp63 and CK5 program, and conversely Notch blockade promotes generation of alveolar epithelial cells [].Abbreviations: CHIR, CHIR99021; FGF, fibroblast growth factor; IBMX, 3-isobutyl-1-methylxanthine; 8-Br-cAMP, 8-bromoadenosine 3′,5′-cyclic monophosphate.
